Curated chemical-gene interactions, Comparative Toxicogenomics Database
Organism: Mytilus galloprovincialis

Effects on cell and tissue processes:
- [sodium arsenate results in decreased regulation of response to osmotic stress] which results in increased abundance of the compound, in Tissues (PMID 26901476)

Compound: Betaine (MeSH D001622)
